SynGO synapse annotation of Rpl17
Organism: Mus musculus
Type: Gene Ontology causal activity model
Rationale: 18/5/2018 Pim rule: NAS_CPLX_1 rationale: Ribosomes are present in the axonal compartment (Fig.1, RL22 used as marker protein using the RiboTag mouse line; electron and fluorescence microscopy) and protein translation is shown to occur in this compartment (PMID:27321671). RL17 is a generally accepted constituent of the ribosome. No functions of RL17 are known independent from the ribosomal complex. Inference to term "ribosome (GO:0005840)" part_of "presynapse (GO:0098793)" is trivial. C_ref CC: SynGO ID #1681 ("presynaptic ribosome") P_inf CC: SynGO ID #3144, #605 P_inf CC additional: - Bayes et al.(2012), PMID:23071613, TableS1, prep:psd - Distler et al.(2014), PMID:25211037, Table S1, prep:synapse Complex membership: RL17 protein is a fixed member of the 60S ribosomal subunit complex. - Shown in crystal structure (PMID:28138070, see Fig.1, name: ul22) - GO annotations to "structural constituent of ribosome (GO:0003735)" (ISO and IEA). Experimental description: "In-depth protein profiling of the postsynaptic density from mouse hippocampus using data-independent acquisition proteomics."

Annotated activities:
1. activity of Rpl17 [author statement without traceable support: PMID 25211037]
   occurs in: ribosome (part of presynapse) [PMID 25211037]

Gene products: Rpl17